Reaction: Terpendole C + 2 Dimethylallyl diphosphate <=> 20,21-Diprenylterpendole C + 2 Diphosphate
KEGG reaction R10383

Equation
Terpendole C + 2 Dimethylallyl diphosphate <=> 20,21-Diprenylterpendole C + 2 Diphosphate

Compounds
Diphosphate (C00013, H4P2O7)
Dimethylallyl diphosphate (C00235, C5H12O7P2)
Terpendole C (C20546, C32H41NO5)
20,21-Diprenylterpendole C (C20595, C42H57NO5)

Substrate-product pairs
Terpendole C / 20,21-Diprenylterpendole C (RC03153)

Pathways
Indole diterpene alkaloid biosynthesis (map00403)
Biosynthesis of secondary metabolites (map01110)

Orthologs
dimethylallyldiphosphate transferase (LTME, K18394)
